tripartite motif-containing protein 7
KEGG ortholog K12000
Symbol: TRIM7

Functional classification
- KEGG Orthology (KO) > Brite Hierarchies > Protein families: genetic information processing > Ubiquitin system
- Ubiquitin system > Ubiquitin ligases (E3) > Single Ring-finger type E3 > TRIM/RBCC proteins

Genes in model organisms
- Homo sapiens (human): TRIM7
- Mus musculus (house mouse): Trim7
- Rattus norvegicus (rat): Trim7

References
- Liang Q et al. Tripartite motif-containing protein 28 is a small ubiquitin-related modifier E3 ligase and negative regulator of IFN regulatory factor 7. J Immunol 187:4754-63 (2011) doi:10.4049/jimmunol.1101704
